Porphyromonas gingivalis in Oral Carcinogenesis and Progression by Remodelling the Tumour Microenvironment: A Narrative Review
The Role of Porphyromonas gingivalis in Oral Carcinogenesis and Progression by Remodelling the Tumour Microenvironment: A Narrative Review. Katarzyna Starska-Kowarska, et al. Cancers (Basel). 2025 Nov;17(21). PMC12607439, F4

P. gingivalis infection regulates cell cycling and cell proliferation through activation and phosphorylation of cyclin-dependent kinases (CDKs) and reduces TP53 expression through the possession of fimbriae (FimA). This periodontal pathogen accelerates progression through the S phase of the cell cycle by preventing p53 tumour suppressor gene activity and PI3K activation. Lowering TP53 expression promotes G1/S transition and upregulation of cyclin D1 and Cyclin E. The proliferation rate is also enhanced by modifying the expression of the oncogenic α-defensin gene and EGFR-dependent signalling. Also, it is possible that P. gingivalis may influence carcinogenesis through its role in the activation of β-catenin proteolysis by the non-canonical gingipain-dependent pathway

Automatic matches of the figure's words to Homo sapiens gene names (unchecked): TP53, CDK1, CDK4, CDK6, CCND1, CTNNB1
